Decanoyl-CoA (cpd03128) in ModelSEED biochemistry

formula C31H50N7O17P3S, charge -4, mass 918.0; SMILES CCCCCCCCCC(=O)SCCNC(=O)CCNC(=O)[C@H](O)C(C)(C)COP(=O)([O-])OP(=O)([O-])OC[C@H]1O[C@@H](n2cnc3c(N)ncnc32)[C@H](O)[C@@H]1OP(=O)([O-])[O-]; InChIKey CNKJPHSEFDPYDB-HSJNEKGZSA-J

Synonyms: Decanoyl-CoA (n-C10:0CoA); decanoyl-CoA tetraanion; decanoyl-coenzyme A tetraanion; decanoyl-coenzyme A(4-)

KEGG C05274; MetaCyc CPD-10267; ChEBI 61430; BiGG dcacoa

Formed in:
- NADPH + H+ + (2E)-Decenoyl-CoA => NADP + Decanoyl-CoA (rxn03252, EC 1.3.1.38, 1.3.1.8)
- FADH2 + (2E)-Decenoyl-CoA => FAD + Decanoyl-CoA (rxn03253, EC 1.3.3.6, 1.3.99.-)
- ATP [inside] + CoA [inside] + H+ [inside] + Decanoate [outside] <=> PPi [inside] + AMP [inside] + H+ [outside] + Decanoyl-CoA [inside] (rxn08448, EC 6.2.1.3)
- 2 NADPH + 3 H+ + Malonyl-CoA + Octanoyl-CoA => H2O + 2 NADP + CoA + CO2 + Decanoyl-CoA (rxn09441)
- ATP + CoA + Decanoate <=> PPi + AMP + Decanoyl-CoA (rxn09453, EC 6.2.1.3)
- NADH + H+ + (2E)-Decenoyl-CoA => NAD + Decanoyl-CoA (rxn10012)
- CoA + Decanoyl-ACP <=> Decanoyl-CoA + ACP (rxn12931)
- CoA + 3-keto-dodecanoyl-CoA <=> Acetyl-CoA + Decanoyl-CoA (rxn13053)
- H2O [inside] + ATP [inside] + Decanoyl-CoA [inside] => ADP [inside] + Phosphate [inside] + H+ [outside] + Decanoyl-CoA [outside] (rxn27594, EC 3.6.3.47)
- Decanoyl-CoA [inside] <=> Decanoyl-CoA [outside] (rxn31606)
- ATP [inside] + CoA [inside] + H+ [outside] + Decanoate [outside] <=> PPi [inside] + AMP [inside] + H+ [inside] + Decanoyl-CoA [inside] (rxn53208)
Consumed in:
- Acetyl-CoA + Decanoyl-CoA <=> CoA + 3-Oxododecanoyl-CoA (rxn03243, EC 2.3.1.16)
- H2O + Decanoyl-CoA => CoA + H+ + Decanoate (rxn08439, EC 3.1.2.2)
- 2 NADPH + 3 H+ + Malonyl-CoA + Decanoyl-CoA => H2O + 2 NADP + CoA + CO2 + Lauroyl-CoA (rxn09438)
- O2 + Decanoyl-CoA => H2O2 + (2E)-Decenoyl-CoA (rxn09479, EC 1.3.3.6)
- 0.27 Palmitoyl-CoA + 0.05 strcoa + 0.06 Lauroyl-CoA + 0.1 Myristoyl-CoA + 0.02 Decanoyl-CoA + 0.01 1,2-Diacylglycerol, yeast-specific + 0.17 Hexadecenoyl-CoA + 0.09 Octadecynoyl-CoA + 0.24 Octadecenoyl-CoA <=> CoA + 0.01 Triglyceride (rxn09491)
- Glycerone-phosphate + 0.27 Palmitoyl-CoA + 0.05 strcoa + 0.06 Lauroyl-CoA + 0.1 Myristoyl-CoA + 0.02 Decanoyl-CoA + 0.17 Hexadecenoyl-CoA + 0.09 Octadecynoyl-CoA + 0.24 Octadecenoyl-CoA <=> CoA + 0.01 1-Acyl-glycerone 3-phosphate, yeast-specific (rxn09547)
- Glycerol-3-phosphate + 0.27 Palmitoyl-CoA + 0.05 strcoa + 0.06 Lauroyl-CoA + 0.1 Myristoyl-CoA + 0.02 Decanoyl-CoA + 0.17 Hexadecenoyl-CoA + 0.09 Octadecynoyl-CoA + 0.24 Octadecenoyl-CoA <=> CoA + 0.01 1-Acyl-sn-glycerol 3-phosphate (rxn09548)
- 0.27 Palmitoyl-CoA + 0.05 strcoa + 0.01 1-Acyl-sn-glycerol 3-phosphate + 0.06 Lauroyl-CoA + 0.1 Myristoyl-CoA + 0.02 Decanoyl-CoA + 0.17 Hexadecenoyl-CoA + 0.09 Octadecynoyl-CoA + 0.24 Octadecenoyl-CoA <=> CoA + 0.01 Phosphatidate, yeast-specific (rxn09555)
- 0.18873 Palmitoyl-CoA + 0.02997 Lauroyl-CoA + 0.053571 Myristoyl-CoA + 0.031552 Decanoyl-CoA + 0.47654 hexadecanoyl-9-ene-CoA + 0.12368 octadecanoyl-9-ene-CoA + 0.077912 octadecanoyl-CoA + 0.018042 tetradecanoyl-9-ene-CoA <=> CoA + acyl-acid (rxn13048)
- 0.15423 Palmitoyl-CoA + 0.008277 Lauroyl-CoA + 0.019114 Myristoyl-CoA + 0.00829 Decanoyl-CoA + 0.60495 hexadecanoyl-9-ene-CoA + 0.1619 octadecanoyl-9-ene-CoA + 0.037531 octadecanoyl-CoA + 0.005707 tetradecanoyl-9-ene-CoA <=> Acyl-CoA (rxn13049)
- O2 + 2 H+ + Decanoyl-CoA <=> H2O2 + trans-delta2-decaenoyl-CoA (rxn13066)
- 0.27 Palmitoyl-CoA + 0.05 strcoa + 0.06 Lauroyl-CoA + 0.1 Myristoyl-CoA + 0.02 Decanoyl-CoA + 0.17 Hexadecenoyl-CoA + 0.09 Octadecynoyl-CoA + 0.24 Octadecenoyl-CoA + 0.01 1-Acyl-sn-glycerol-3-phosphocholine, yeast-specific <=> CoA + 0.01 Lecithin (rxn13342)
- Decanoyl-CoA + ETF-Oxidized <=> (2E)-Decenoyl-CoA + ETF-Reduced (rxn37738, EC 1.3.8.7)
- H+ + (S)-2-Aminobutanoate + Decanoyl-CoA <=> CoA + CO2 + (S)-3-aminotridecan-4-one (rxn42772)
- Carnitine + Decanoyl-CoA <=> CoA + O-Decanoyl-L-carnitine (rxn45217)
- Decanoyl-CoA + N4-hydroxy-1-aminopropane <=> CoA + N3-decanoyl-N3-hydroxy-1,3-diaminopropane (rxn45326)
- H2O + 2 Decanoyl-CoA <=> 2 CoA + H+ + (2R)-2-octyl-3-oxododecanoate (rxn45332)
- S-Adenosyl-L-methionine + Decanoyl-CoA => CoA + CO2 + H+ + 5-Methylthioadenosine + 3-aminotridec-2-en-4-one (rxn48554)
- 1-Palmitoylglycerophosphocholine + Decanoyl-CoA <=> CoA + 1-hexadecanoyl-2-decanoyl-sn-glycero-3-phosphocholine (rxn50735)
- Decanoyl-CoA + 1-O-hexadecyl-2-acetyl-sn-glycerol <=> CoA + 1-O-hexadecyl-2-acetyl-3-decanoyl-sn-glycerol (rxn51300)
- Decanoyl-CoA + Malonyl-acyl-carrierprotein- <=> CoA + CO2 + 3-oxododecanoyl-acp (rxn51766)
- H+ + Decanoyl-CoA + oxidized [electron-transfer flavoprotein] <=> (2E)-Decenoyl-CoA + Reduced electron-transferring flavoprotein (rxn52567)
- H2O + Decanoyl-CoA => Adenosine 3-5-bisphosphate + 2 H+ + decanoyl-4'-phosphopantetheine (rxn52868)
- O2 + 2-Oxoglutarate + Decanoyl-CoA => CO2 + Succinate + 2-hydroxydecanoyl-CoA (rxn53734)
- Decanoyl-CoA + L-lysyl-/S-(2E,6E,10E)-geranylgeranyl-L-cysteinyl-[protein] <=> CoA + H+ + N(6)-decanoyl-L-lysyl-/S-(2E,6E,10E)-geranylgeranyl-L-cysteinyl-[protein] (rxn54733)
- Decanoyl-CoA + L-seryl-[protein] <=> CoA + O-decanoyl-L-seryl-[protein] (rxn54769)
- Glycine + Decanoyl-CoA <=> CoA + H+ + N-decanoylglycine (rxn55640)
- Phytol + Decanoyl-CoA <=> CoA + decanoate phytyl ester (rxn56482)
- 3-Dehydrosphinganine + Decanoyl-CoA <=> CoA + H+ + N-decanoyl-3-oxosphinganine (rxn56906)
- Sucrose + Decanoyl-CoA <=> CoA + sucrose mono-4-decanoate (rxn57264)
- Cholesterol + Decanoyl-CoA <=> CoA + cholesteryl decanoate (rxn59634)
- Ethanol + Decanoyl-CoA <=> CoA + ethyl decanoate (rxn60267)
- Decanoyl-CoA + sucrose mono-4-isovalerate <=> CoA + sucrose-3-decanoyl-4-isovalerate (rxn60674)